Pathway: IMP biosynthesis via de novo pathway
Organism: Lachancea kluyveri (Yeast) (Saccharomyces kluyveri)

Class: Purine metabolism

Sub-pathway: N(1)-(5-phospho-D-ribosyl)glycinamide from 5-phospho-alpha-D-ribose 1-diphosphate
Step 1 of 2: Amidophosphoribosyltransferase, gene ADE4, UniProt Q12698, EC 2.4.2.14
  5-phospho-beta-D-ribosylamine + L-glutamate + diphosphate = 5-phospho-alpha-D-ribose 1-diphosphate + L-glutamine + H2O [RHEA:14905]
  Cofactors: Mg(2+)
